Beta-catenin destruction complex, Apc variant
Organism: Drosophila melanogaster
Complex Portal accession: CPX-2418

Phosphorylates cytoplasmic beta-catenin (arm, P18824) in the absence of WNT-signalling, thus positively controlling its continuous proteasome-mediated degradation. This constitutively suppresses the canonical Wnt signaling pathway by preventing the accumulation of cytoplasmic beta-catenin.

Gene Ontology: protein serine/threonine kinase activity (GO:0004674); beta-catenin binding (GO:0008013); beta-catenin destruction complex (GO:0030877); proteasome-mediated ubiquitin-dependent protein catabolic process (GO:0043161); negative regulation of canonical Wnt signaling pathway (GO:0090090)

Components:
- sgg (Protein kinase shaggy, UniProt P18431)
- CkIalpha (Casein kinase I isoform alpha, UniProt P54367)
- Axn (Axin, UniProt Q9V407)
- Apc (UniProt Q9VAS9)

EC: 2.7.11.1
Rhea reactions: RHEA:17989, RHEA:46608
Evidence: biological system reconstruction evidence based on inference from background scientific knowledge used in manual assertion (ECO:0005547)
References: PMID 22174073, PMID 24931405